LncRNAs regulate p53 signaling pathway through MDM2
Emerging Roles of p53 Related lncRNAs in Cancer Progression: A Systematic Review. Tian Lin, et al. Int J Biol Sci. 2019;15(6):1287-1298. PMC6567798, F1

LncRNAs regulate p53 signaling pathway through MDM2. LncRNA-PRA promotes the combination of HSP90 and p53 and therefore the interaction of the p53-MDM2 is decreased. Thus, LncRNA-PRA can competitively suppress the ubiquitination of p53 to enhance the p53 protein levels. ANRIL represses the expression of INK4 family members and impair the p53 signaling pathway through influence the p14ARF-MDM2-p53 axis. MEG3 may facilitate p53 through suppressing the expression level of MDM2 or increasing the protein stability of p53 by RNA-protein interaction. LOC572558 may increase the p53 signaling pathway through decreasing phosphorylation of MDM2 and enhancing the phosphorylation of p53.

Possible Homo sapiens genes, matched automatically to the figure's text: ATM, E2F1, MDM2, MEG3
Possible Mus musculus genes, matched automatically to the figure's text: Atm, E2f1, Mdm2, Meg3
